Caption: Schematic summary of the present study. Melatonin via PI3K/AKT pathway inhibition promotes GSK-3β dephosphorylation (i.e., activation) which probably phosphorylates the transcription factor MITF at serine 298, enhancing its transcriptional activity. MITF binds to tyrosinase, TRP-1 and TRP-2 promoters, leading to the increase in the expression of respective transcripts. Specific inhibitors of GSK-3β, like BIO and LiCl, block the effect of melatonin on the expression and activity of tyrosinase and on the synthesis of melanin. Melatonin also induces ROS generation that is involved in tyrosinase activity stimulation and melanin synthesis; the glycogen synthase kinase-3β inhibitor BIO and ROS scavengers like N-acetyl-L-cysteine (NAC) and glutathione (GSH) reduce ROS formation and melanogenesis induction. The PI3K specific inhibitor Ly294002 reproduces the effect of melatonin on GSK-3β activation and on tyrosinase activity and melanin production.
Paper: Melatonin Induces Melanogenesis in Human SK-MEL-1 Melanoma Cells Involving Glycogen Synthase Kinase-3 and Reactive Oxygen Species. Juan Perdomo, et al. Int J Mol Sci. 2020 Jul;21(14):4970. PMC7404125, Figure 6
Pathway figure: Schematic summary of the present study
